Pathway figure: Observed effects of Hedgehog and Wnt inhibition, and Sox17 overexpression in HOG cells
Paper: Modulation of the Wnt/beta-catenin pathway in human oligodendroglioma cells by Sox17 regulates proliferation and differentiation. Hui-Ling Chen, et al. Cancer Lett. ;335(2):361-371. PMC3669657, F6
Candidate Homo sapiens genes, from OCR of the figure and alias matching: DHH, SHH, IHH, SFRP1, SMO, SUFU, TCF4, CTNNB1, SOX17, CCND1, LRP6, LRP5
Candidate Mus musculus genes, from OCR of the figure and alias matching: Dhh, Shh, Ihh, Sfrp1, Smo, Sufu, Tcf4, Ctnnb1, Sox17, Ccnd1, Lrp6, Lrp5

Caption: A model for the observed effects of Hedgehog and Wnt inhibition, and Sox17 overexpression in HOG cells. Hedgehog signaling mediates cell survival, while maturation is associated with regulation of Wnt/beta-catenin. Red ovals denote cell treatments used, blue ovals denote proteins regulated by Sox17 retrovirus in this study.
